Ligand: Angpt2
Organism: Mus musculus
Protein name: Angiopoietin-2

Receptors in cell-cell communication lists:
1. Tek (Angiopoietin-1 receptor): listed by Baccin 2020, Cain 2020, CellChatDB v2, CellTalkDB, ConnectomeDB2025, Ding 2016, LIANA mouse consensus, NicheNet v1, Skelly 2018, Yuzwa 2016; ANGPT signalling; secreted signaling; secreted ligand; curators' verdict: correct; PMID 20651738, 9204896, 9723709
2. Tie1 (Tyrosine-protein kinase receptor Tie-1): listed by Baccin 2020, Cain 2020, LIANA mouse consensus, OmniPath ligrecextra, Skelly 2018; secreted ligand; curators' verdict: correct; PMID 22342979, 27548530
3. Itga5 (Integrin alpha-5): listed by CellTalkDB, ConnectomeDB2025, NicheNet v1; inferred from the human pair; predicted; PMID 25237190, 16424009
4. Itgb1 (Integrin beta-1): listed by CellTalkDB, ConnectomeDB2025, NicheNet v1; inferred from the human pair; predicted; PMID 25237190, 19458194, 16424009, 25635707
5. Itga5+Itgb1: listed by CellChatDB v2, LIANA mouse consensus; ANGPT signalling; secreted signaling; PMID 20651738, 25635707
6. Itgav (Integrin alpha-V): listed by CellTalkDB, ConnectomeDB2025; inferred from the human pair; PMID 26890140, 16424009
7. B1AWS8: listed by OmniPath ligrecextra; stimulation; PMID 20708158, 9204896, 9723709, 16732286, 12427764, 21071413, 15893672, 20651738, 25237190, 28396397, 18988627, 23331499
8. Itgb2 (Integrin beta-2): listed by CellTalkDB; PMID 21868579